1-benzylpiperazine
Xenopus laevis, Comparative Toxicogenomics Database, MeSH C006737

1-benzylpiperazine results in increased expression of mRNA:
- VTGA2.L (PMID 23026265)

Interactions in context:
- Tamoxifen inhibits the reaction [1-benzylpiperazine results in increased expression of VTGA2.L mRNA] (PMID 23026265)
